Relations of Homo sapiens CSNK2B in Comparative Toxicogenomics Database, through Pathway Commons
Pathway Commons computed the links between genes from records about chemicals. Many just mean that two genes share a chemical or a treatment in the cited papers.

CSNK2B has its state changed by ABCB1 [PMID 15112361, 21798748]; AQP7 [PMID 11972053, 32406909]; AQP9 [PMID 11972053, 19341753, 32406909]; AS3MT [PMID 28537708, 32406909]; CTSL [PMID 23968587, 32406909]; GSTO1 [PMID 16930657, 32406909]; PNP [PMID 12928150, 19248796, 32406909]; SLC22A1 [PMID 21798748, 24947867]; SLCO1A2 [PMID 21798748, 24947867]; SLCO1B1 [PMID 16479312, 21798748, 24947867, 32406909]; SLCO1B3 [PMID 21798748, 24947867]; SLCO2A1 [PMID 21798748, 24947867]; SLCO2B1 [PMID 21798748, 24947867]; SLCO5A1 [PMID 21798748, 24947867].
CSNK2B is affected by FR900359 [PMID 37730182]; Selenium [PMID 19244175]; Vitamin E [PMID 19244175]; all-trans-retinoic acid [PMID 17218384]; arsenite(3-) [PMID 32406909]; atrazine [PMID 22378314]; benzo[a]pyrene [PMID 33278487]; bisphenol A [PMID 21786754, 25181051, 30248606, 30809271, 30903817]; capsaicin [PMID 20510015]; chromium(6+) [PMID 30690063]; cisplatin [PMID 27392435]; dicrotophos [PMID 28302478]; doxorubicin [PMID 29803840]; ivermectin [PMID 32959892]; lead(0) [PMID 19921347]; methyl methanesulfonate [PMID 23649840]; quercetin; sodium arsenite [PMID 18572023]; temozolomide [PMID 31758290]; valproic acid [PMID 23179753].
CSNK2B is in a complex with CSNK2A1 [PMID 7768894, 11239457, 11574463, 12396231, 12591939, 14681455 and 2 more]; CSNK2A2 [PMID 7768894, 11239457, 11574463, 12396231, 12591939, 14681455]; G3BP1.